Organism: Homo sapiens
Source: GO Intercell, mainclass

Members (6950):
1. 113, 2, A0A0G2JMH3, A0A1B0GTQ1, A0A1W2PRG0, A0A2R8Y4M4, A0A2R8YFR7, A0A499FJF3, A0A590UK10, A0A6Q8PH20, A0A8I5KW96, A0AAG2SWI5, A0AAG2SXN7, A0AAQ5BHU3, A2M, A2ML1, A3GALT2, A4GALT, A4GNT, AACS, AADAC, AADACL2, AADACL3, AADACL4, AADAT, AAK1, AANAT, AARS1, AARS2, AARSD1, AASDH, AASDHPPT, AASS, AATK, ABAT, ABCA1, ABCA10, ABCA12, ABCA13, ABCA2, ABCA3, ABCA4, ABCA5, ABCA6, ABCA7, ABCA8, ABCA9, ABCB1, ABCB10, ABCB11
2. ABCB4, ABCB5, ABCB6, ABCB7, ABCB8, ABCB9, ABCC1, ABCC10, ABCC11, ABCC12, ABCC2, ABCC3, ABCC4, ABCC5, ABCC6, ABCC8, ABCC9, ABCD1, ABCD2, ABCD3, ABCD4, ABCE1, ABCF1, ABCF2, ABCF3, ABCG1, ABCG2, ABCG4, ABCG5, ABCG8, ABHD1, ABHD10, ABHD11, ABHD12, ABHD12B, ABHD13, ABHD14A, ABHD14B, ABHD15, ABHD16A, ABHD16B, ABHD17A, ABHD17B, ABHD17C, ABHD2, ABHD3, ABHD4, ABHD5, ABHD6, ABHD8
3. ABI1, ABL1, ABL2, ABO, ABR, ACAA1, ACAA2, ACACA, ACACB, ACAD10, ACAD11, ACAD8, ACAD9, ACADL, ACADM, ACADS, ACADSB, ACADVL, ACAP1, ACAP2, ACAP3, ACAT1, ACAT2, ACCS, ACCSL, ACD, ACE, ACE2, ACER1, ACER2, ACER3, ACHE, ACIN1, ACLY, ACMSD, ACO1, ACO2, ACOD1, ACOT1, ACOT11, ACOT12, ACOT13, ACOT2, ACOT4, ACOT6, ACOT7, ACOT7L, ACOT8, ACOT9, ACOX1
4. ACOX2, ACOX3, ACOXL, ACP1, ACP2, ACP3, ACP4, ACP5, ACP6, ACP7, ACR, ACSBG1, ACSBG2, ACSF2, ACSF3, ACSL1, ACSL3, ACSL4, ACSL5, ACSL6, ACSM1, ACSM2A, ACSM2B, ACSM3, ACSM4, ACSM5, ACSM6, ACSS1, ACSS2, ACSS3, ACTA1, ACTA2, ACTB, ACTC1, ACTG1, ACTG2, ACTMAP, ACVR1, ACVR1B, ACVR1C, ACVR2A, ACVR2B, ACVRL1, ACY1, ACY3, ACYP1, ACYP2, ADA, ADA2, ADAD1
5. ADAD2, ADAM10, ADAM11, ADAM12, ADAM15, ADAM17, ADAM18, ADAM19, ADAM2, ADAM20, ADAM21, ADAM22, ADAM23, ADAM28, ADAM29, ADAM30, ADAM32, ADAM33, ADAM7, ADAM8, ADAM9, ADAMDEC1, ADAMTS1, ADAMTS10, ADAMTS12, ADAMTS13, ADAMTS14, ADAMTS15, ADAMTS16, ADAMTS17, ADAMTS18, ADAMTS19, ADAMTS2, ADAMTS20, ADAMTS3, ADAMTS4, ADAMTS5, ADAMTS6, ADAMTS7, ADAMTS8, ADAMTS9, ADAMTSL1, ADAMTSL2, ADAP1, ADAP2, ADAR, ADARB1, ADARB2, ADAT1, ADAT2
6. ADAT3, ADCK1, ADCK2, ADCK5, ADCY1, ADCY10, ADCY2, ADCY3, ADCY4, ADCY5, ADCY6, ADCY7, ADCY8, ADCY9, ADCYAP1, ADGB, ADGRB3, ADGRG6, ADGRV1, ADH1A, ADH1B, ADH1C, ADH4, ADH5, ADH6, ADH7, ADHFE1, ADI1, ADIPOQ, ADK, ADO, ADORA2B, ADORA3, ADPGK, ADPRH, ADPRHL1, ADPRM, ADPRS, ADRA2A, ADRA2C, ADRM1, ADSL, ADSS1, ADSS2, ADTRP, AEBP1, AEN, AFAP1L2, AFG1L, AFG2A
7. AFG2B, AFG3L2, AFMID, AGA, AGAP1, AGAP11, AGAP2, AGAP3, AGAP4, AGAP5, AGAP6, AGAP7P, AGAP9, AGBL1, AGBL2, AGBL3, AGBL4, AGBL5, AGFG1, AGFG2, AGK, AGL, AGMAT, AGMO, AGO1, AGO2, AGO3, AGO4, AGPAT1, AGPAT2, AGPAT3, AGPAT4, AGPAT5, AGPS, AGRN, AGT, AGTPBP1, AGXT, AGXT2, AHCY, AHCYL1, AHCYL2, AHSG, AICDA, AIDA, AIFM1, AIFM2, AIFM3, AIG1, AIM2
8. AIP, AIPL1, AJUBA, AK1, AK2, AK3, AK4, AK5, AK6, AK7, AK8, AK9, AKAP13, AKAP5, AKR1A1, AKR1B1, AKR1B10, AKR1B15, AKR1C1, AKR1C2, AKR1C3, AKR1C4, AKR1C8, AKR1D1, AKR1E2, AKR7A2, AKR7A3, AKR7L, AKT1, AKT1S1, AKT2, AKT3, AKTIP, ALAD, ALAS1, ALAS2, ALDH16A1, ALDH18A1, ALDH1A1, ALDH1A2, ALDH1A3, ALDH1B1, ALDH1L1, ALDH1L2, ALDH2, ALDH3A1, ALDH3A2, ALDH3B1, ALDH3B2, ALDH4A1
9. ALDH5A1, ALDH6A1, ALDH7A1, ALDH8A1, ALDH9A1, ALDOA, ALDOB, ALDOC, ALG1, ALG10, ALG10B, ALG11, ALG12, ALG13, ALG1L2, ALG2, ALG3, ALG5, ALG6, ALG8, ALG9, ALK, ALKAL1, ALKAL2, ALKBH1, ALKBH2, ALKBH3, ALKBH4, ALKBH5, ALKBH6, ALKBH7, ALKBH8, ALLC, ALOX12, ALOX12B, ALOX15, ALOX15B, ALOX5, ALOX5AP, ALOXE3, ALPG, ALPI, ALPK1, ALPK2, ALPK3, ALPL, ALPP, ALS2, ALS2CL, AMACR
10. AMBP, AMBRA1, AMD1, AMDHD1, AMDHD2, AMFR, AMHR2, AMPD1, AMPD2, AMPD3, AMT, AMY1A, AMY1B, AMY1C, AMY2A, AMY2B, AMZ1, AMZ2, ANAPC11, ANAPC4, ANG, ANGEL1, ANGEL2, ANGPT1, ANGPT4, ANGPTL3, ANGPTL4, ANKIB1, ANKK1, ANKLE1, ANKLE2, ANKRD27, ANKRD28, ANKRD42, ANKRD54, ANKZF1, ANOS1, ANP32E, ANPEP, ANTKMT, ANXA1, ANXA2, ANXA2P2, ANXA3, ANXA4, ANXA5, ANXA8, AOAH, AOC1, AOC2
11. AOC3, AOPEP, AOX1, APAF1, APBA3, APC, APC2, APEH, APEX1, APEX2, APH1A, APH1B, APIP, APLF, APLP2, APMAP, APOA1, APOA2, APOA4, APOA5, APOBEC1, APOBEC2, APOBEC3A, APOBEC3B, APOBEC3C, APOBEC3D, APOBEC3F, APOBEC3G, APOBEC3H, APOBEC4, APOC1, APOC2, APOC3, APOE, APOH, APP, APPBP2, APRT, APTX, AQR, ARAF, ARAP1, ARAP2, ARAP3, AREG, AREL1, ARF1, ARF3, ARF4, ARF5
12. ARF6, ARFGAP1, ARFGAP2, ARFGAP3, ARFGEF1, ARFGEF2, ARFGEF3, ARFRP1, ARG1, ARG2, ARHGAP1, ARHGAP10, ARHGAP11A, ARHGAP11B, ARHGAP12, ARHGAP15, ARHGAP17, ARHGAP18, ARHGAP19, ARHGAP20, ARHGAP21, ARHGAP22, ARHGAP23, ARHGAP24, ARHGAP25, ARHGAP26, ARHGAP27, ARHGAP28, ARHGAP29, ARHGAP30, ARHGAP31, ARHGAP32, ARHGAP33, ARHGAP35, ARHGAP36, ARHGAP39, ARHGAP4, ARHGAP40, ARHGAP42, ARHGAP44, ARHGAP45, ARHGAP5, ARHGAP6, ARHGAP8, ARHGAP9, ARHGDIA, ARHGDIB, ARHGDIG, ARHGEF1, ARHGEF10
13. ARHGEF10L, ARHGEF11, ARHGEF12, ARHGEF15, ARHGEF16, ARHGEF17, ARHGEF18, ARHGEF19, ARHGEF2, ARHGEF25, ARHGEF26, ARHGEF28, ARHGEF3, ARHGEF33, ARHGEF37, ARHGEF38, ARHGEF39, ARHGEF4, ARHGEF40, ARHGEF5, ARHGEF6, ARHGEF7, ARHGEF9, ARIH1, ARIH2, ARK2C, ARK2N, ARL1, ARL10, ARL11, ARL13A, ARL13B, ARL14, ARL15, ARL16, ARL17A, ARL2, ARL2BP, ARL3, ARL4A, ARL4C, ARL4D, ARL5A, ARL5B, ARL5C, ARL6, ARL8A, ARL8B, ARL9, ARMT1
14. ARPP19, ARRB1, ARRDC3, ARRDC4, ARSA, ARSB, ARSD, ARSF, ARSG, ARSH, ARSI, ARSJ, ARSK, ARSL, ART1, ART3, ART4, ART5, AS3MT, ASAH1, ASAH2, ASAH2B, ASAP1, ASAP2, ASAP3, ASB1, ASB12, ASB2, ASB4, ASCC3, ASH1L, ASL, ASMT, ASMTL, ASNS, ASNSD1, ASPA, ASPDH, ASPG, ASPH, ASPHD1, ASPHD2, ASPRV1, ASRGL1, ASS1, ASTE1, ASTL, ATAD1, ATAD2, ATAD2B
15. ATAD3A, ATAD3B, ATAD3C, ATAD5, ATAT1, ATE1, ATF2, ATF7IP, ATG10, ATG12, ATG13, ATG14, ATG16L1, ATG3, ATG4A, ATG4B, ATG4C, ATG4D, ATG5, ATG7, ATIC, ATL1, ATL2, ATL3, ATM, ATP10A, ATP10B, ATP10D, ATP11A, ATP11B, ATP11C, ATP12A, ATP13A1, ATP13A2, ATP13A3, ATP13A4, ATP13A5, ATP1A1, ATP1A2, ATP1A3, ATP1A4, ATP23, ATP2A1, ATP2A2, ATP2A3, ATP2B1, ATP2B2, ATP2B3, ATP2B4, ATP2C1
16. ATP2C2, ATP4A, ATP5F1A, ATP5F1B, ATP5F1C, ATP5F1D, ATP5F1E, ATP5F1EP2, ATP5IF1, ATP5ME, ATP5MF, ATP5MG, ATP5MGL, ATP5PB, ATP5PD, ATP5PF, ATP5PO, ATP6V0C, ATP6V1A, ATP6V1G1, ATP6V1G2, ATP6V1G3, ATP6V1H, ATP7A, ATP7B, ATP8A1, ATP8A2, ATP8B1, ATP8B2, ATP8B3, ATP8B4, ATP9A, ATP9B, ATPSCKMT, ATR, ATRX, ATXN3, ATXN3L, AUH, AURKA, AURKB, AURKC, AVP, AVPR2, AWAT1, AWAT2, AXIN1, AXL, AZGP1, AZIN1
17. AZIN2, AZU1, B3GALNT1, B3GALNT2, B3GALT1, B3GALT2, B3GALT4, B3GALT5, B3GALT6, B3GALT9, B3GAT1, B3GAT2, B3GAT3, B3GLCT, B3GNT2, B3GNT3, B3GNT4, B3GNT5, B3GNT6, B3GNT7, B3GNT8, B3GNT9, B3GNTL1, B4GALNT1, B4GALNT2, B4GALNT3, B4GALNT4, B4GALT1, B4GALT2, B4GALT3, B4GALT4, B4GALT5, B4GALT6, B4GALT7, B4GAT1, BAAT, BACE1, BACE2, BAD, BAG5, BANF1, BAP1, BARD1, BARGIN, BAZ1A, BAZ1B, BBOX1, BCAR3, BCAS3, BCAT1
18. BCAT2, BCCIP, BCDIN3D, BCHE, BCKDHA, BCKDHB, BCKDK, BCL10, BCL2L13, BCO1, BCO2, BCOR, BCR, BCS1L, BDH1, BDH2, BDKRB2, BEX3, BFAR, BHMT, BHMT2, BIN1, BIRC2, BIRC3, BIRC5, BIRC6, BIRC7, BIRC8, BIVM, BLK, BLM, BLMH, BLOC1S1, BLVRA, BLVRB, BMI1, BMP1, BMP2, BMP2K, BMP4, BMP7, BMPR1A, BMPR1B, BMPR2, BMS1, BMX, BNIP2, BOD1, BPGM, BPHL
19. BPNT1, BPNT2, BPTF, BRAF, BRAP, BRAT1, BRCA1, BRCA2, BRCC3, BRD1, BRD2, BRD3, BRD4, BRDT, BRIP1, BRPF1, BRPF3, BRSK1, BRSK2, BSN, BSPRY, BST1, BST2, BTAF1, BTC, BTD, BTK, BTRC, BUB1, BUB1B, BUD23, C10orf90, C11orf54, C1GALT1, C1GALT1C1, C1GALT1C1L, C1QBP, C1R, C1RL, C1S, C2, C20orf173, C3, C3P1, C4A, C4B, C5, C9orf72, CA1, CA10
20. CA11, CA12, CA13, CA14, CA2, CA3, CA4, CA5A, CA5B, CA5BP1, CA6, CA7, CA8, CA9, CAB39, CAB39L, CABIN1, CABP1, CACNA1C, CACNA1D, CACUL1, CAD, CALCA, CALM1, CALM2, CALM3, CALML4, CALML5, CALML6, CAMK1, CAMK1D, CAMK1G, CAMK2A, CAMK2B, CAMK2D, CAMK2G, CAMK2N1, CAMK2N2, CAMK4, CAMKK1, CAMKK2, CAMKMT, CAMKV, CAND1, CANT1, CAP1, CAP2, CAPN1, CAPN10, CAPN11
21. CAPN12, CAPN13, CAPN14, CAPN15, CAPN2, CAPN3, CAPN5, CAPN6, CAPN7, CAPN8, CAPN9, CAPNS1, CAPNS2, CARD10, CARD11, CARD14, CARD16, CARD17P, CARD18, CARD8, CARM1, CARNMT1, CARNS1, CARS1, CARS2, CASD1, CASK, CASP1, CASP10, CASP12, CASP14, CASP2, CASP3, CASP4, CASP5, CASP6, CASP7, CASP8, CASP8AP2, CASP9, CASS4, CAST, CAT, CAV1, CBL, CBLB, CBLC, CBLL1, CBLL2, CBR1
22. CBR3, CBR4, CBS, CBX4, CBX8, CCAR1, CCAR2, CCDC125, CCDC88A, CCDC88C, CCKBR, CCL2, CCL3, CCL5, CCL8, CCNA1, CCNA2, CCNB1, CCNB1IP1, CCNB2, CCNB3, CCNC, CCND1, CCND2, CCND3, CCNE1, CCNE2, CCNF, CCNG1, CCNG2, CCNH, CCNI, CCNI2, CCNJ, CCNJL, CCNK, CCNL1, CCNL2, CCNO, CCNP, CCNQ, CCNT1, CCNT2, CCNY, CCR1, CCR2, CCR5, CCS, CCT2, CCT3
23. CCT4, CCT5, CCT6A, CCT6B, CCT7, CCT8, CCZ1, CD101, CD109, CD24, CD27, CD300A, CD33, CD38, CD4, CD40LG, CD74, CDA, CDADC1, CDC14A, CDC14B, CDC14C, CDC20, CDC20B, CDC23, CDC25A, CDC25B, CDC25C, CDC34, CDC37, CDC42, CDC42BPA, CDC42BPB, CDC42BPG, CDC42EP2, CDC42SE1, CDC6, CDC7, CDCA2, CDH3, CDIPT, CDK1, CDK10, CDK11A, CDK11B, CDK12, CDK13, CDK14, CDK15, CDK16
24. CDK17, CDK18, CDK19, CDK2, CDK20, CDK3, CDK4, CDK5, CDK5R1, CDK5R2, CDK5RAP1, CDK5RAP3, CDK6, CDK7, CDK8, CDK9, CDKAL1, CDKL1, CDKL2, CDKL3, CDKL4, CDKL5, CDKN1A, CDKN1B, CDKN1C, CDKN2A, CDKN2B, CDKN2C, CDKN2D, CDKN3, CDO1, CDS1, CDS2, CDY1, CDY2A, CDYL, CEACAM1, CECR2, CEL, CELA1, CELA2A, CELA2B, CELA3A, CELA3B, CEMIP, CEMIP2, CENPE, CENPV, CENPVL1, CENPVL2
25. CENPVL3, CEP43, CEP85, CEPT1, CERCAM, CERK, CERKL, CERS1, CERS2, CERS3, CERS4, CERS5, CERS6, CERT1, CES1, CES1P1, CES2, CES3, CES4A, CES5A, CFAP44, CFB, CFD, CFI, CFLAR, CFTR, CGAS, CH25H, CHAC1, CHAC2, CHAT, CHCHD4, CHD1, CHD1L, CHD2, CHD3, CHD4, CHD5, CHD6, CHD7, CHD8, CHD9, CHDH, CHEK1, CHEK2, CHFR, CHI3L1, CHI3L2, CHIA, CHIT1
26. CHKA, CHKB, CHM, CHML, CHMP1A, CHMP6, CHN1, CHN2, CHP1, CHP2, CHPF, CHPF2, CHPT1, CHRAC1, CHRM1, CHRM3, CHRM5, CHRNA4, CHST1, CHST10, CHST11, CHST12, CHST13, CHST14, CHST15, CHST2, CHST3, CHST4, CHST5, CHST6, CHST7, CHST8, CHST9, CHSY1, CHSY3, CHTF18, CHTF8, CHTOP, CHUK, CIB1, CIITA, CILK1, CILP, CILP2, CIMAP3, CIP2A, CIROP, CISD1, CIT, CKAP5
27. CKB, CKM, CKMT1A, CKMT2, CKS1B, CKS2, CLC, CLCA1, CLCA2, CLCA4, CLIC1, CLIC2, CLIC3, CLIC4, CLIC5, CLIC6, CLK1, CLK2, CLK3, CLK4, CLN5, CLOCK, CLP1, CLPB, CLPP, CLPS, CLPSL1, CLPSL2, CLPX, CLSPN, CLU, CLYBL, CMA1, CMAHP, CMAS, CMBL, CMPK1, CMPK2, CMTR1, CMTR2, CNDP1, CNDP2, CNEP1R1, CNOT1, CNOT2, CNOT4, CNOT6, CNOT6L, CNOT7, CNOT8
28. CNP, CNPPD1, COA7, COASY, COL28A1, COL4A3, COL6A3, COL7A1, COLGALT1, COLGALT2, COMT, COMTD1, COP1, COPS4, COPS5, COPS6, COPS8, COQ2, COQ3, COQ4, COQ5, COQ6, COQ7, COQ8A, COQ8B, COQ9, CORIN, CORO1C, COX10, COX15, COX17, COX6A1, COX6A2, COX7A1, COX7A2, CP, CPA1, CPA2, CPA3, CPA4, CPA5, CPA6, CPAMD8, CPB1, CPB2, CPD, CPE, CPEB2, CPLANE2, CPM
29. CPN1, CPN2, CPNE1, CPNE3, CPO, CPOX, CPPED1, CPQ, CPS1, CPSF3, CPT1A, CPT1B, CPT1C, CPT2, CPVL, CPXM1, CPXM2, CPZ, CR1, CRACR2A, CRAT, CRB2, CRCP, CREBBP, CRELD1, CRELD2, CRHR1, CRIM1, CRIPTO, CRK, CRLS1, CRMP1, CROT, CRPPA, CRY1, CRY2, CRYL1, CRYM, CRYZ, CRYZL1, CS, CSAD, CSF1R, CSGALNACT1, CSGALNACT2, CSK, CSKMT, CSN2, CSNK1A1, CSNK1A1L
30. CSNK1D, CSNK1E, CSNK1G1, CSNK1G2, CSNK1G3, CSNK2A1, CSNK2A2, CSNK2A3, CSNK2B, CST1, CST11, CST2, CST3, CST4, CST5, CST6, CST7, CST8, CST9, CST9L, CST9LP1, CSTA, CSTB, CSTL1, CTBP1, CTBP2, CTBS, CTDNEP1, CTDP1, CTDSP1, CTDSP2, CTDSPL, CTDSPL2, CTH, CTHRC1, CTNND1, CTPS1, CTPS2, CTRB1, CTRB2, CTRC, CTRL, CTSA, CTSB, CTSC, CTSD, CTSE, CTSF, CTSG, CTSH
31. CTSK, CTSL, CTSO, CTSS, CTSV, CTSW, CTSZ, CTU1, CTU2, CUL2, CUL3, CUL4A, CUL5, CUL9, CWC27, CWF19L1, CXCL1, CXCL10, CYB561, CYB561A3, CYB561D1, CYB561D2, CYB5B, CYB5R1, CYB5R2, CYB5R3, CYB5R4, CYB5RL, CYBA, CYBB, CYBRD1, CYGB, CYLD, CYP11A1, CYP11B1, CYP11B2, CYP17A1, CYP19A1, CYP1A1, CYP1A2, CYP1B1, CYP20A1, CYP21A2, CYP24A1, CYP26A1, CYP26B1, CYP26C1, CYP27A1, CYP27B1, CYP27C1
32. CYP2A13, CYP2A6, CYP2A7, CYP2B6, CYP2C18, CYP2C19, CYP2C8, CYP2C9, CYP2D6, CYP2D7, CYP2E1, CYP2F1, CYP2G1P, CYP2J2, CYP2R1, CYP2S1, CYP2U1, CYP2W1, CYP39A1, CYP3A4, CYP3A43, CYP3A5, CYP3A7, CYP46A1, CYP4A11, CYP4A22, CYP4B1, CYP4F11, CYP4F12, CYP4F2, CYP4F22, CYP4F3, CYP4F8, CYP4V2, CYP4X1, CYP4Z1, CYP4Z2P, CYP51A1, CYP7A1, CYP7B1, CYP8B1, CYTH1, CYTH2, CYTH3, CYTH4, D2HGDH, DAB2IP, DAD1, DAG1, DAGLA
33. DAGLB, DALRD3, DAO, DAP3, DAPK1, DAPK2, DAPK3, DARS1, DARS2, DAXX, DAZAP2, DBF4, DBF4B, DBH, DBNDD2, DBNL, DBR1, DBT, DCAF1, DCAKD, DCD, DCK, DCLK1, DCLK2, DCLK3, DCLRE1A, DCLRE1B, DCLRE1C, DCP1A, DCP1B, DCP2, DCPS, DCST1, DCT, DCTD, DCTPP1, DCXR, DDAH1, DDAH2, DDB2, DDC, DDHD1, DDHD2, DDI1, DDI2, DDO, DDOST, DDR1, DDR2, DDT
34. DDTL, DDX1, DDX10, DDX11, DDX11L8, DDX12P, DDX17, DDX18, DDX19A, DDX19B, DDX20, DDX21, DDX23, DDX24, DDX25, DDX27, DDX28, DDX31, DDX39A, DDX39B, DDX3X, DDX3Y, DDX4, DDX41, DDX42, DDX43, DDX46, DDX47, DDX49, DDX5, DDX50, DDX51, DDX52, DDX53, DDX54, DDX55, DDX56, DDX59, DDX6, DDX60, DDX60L, DECR1, DECR2, DEF6, DEFB114, DEGS1, DEGS2, DELE1, DENND10, DENND10P1
35. DENND11, DENND1A, DENND1B, DENND1C, DENND2A, DENND2B, DENND2C, DENND2D, DENND3, DENND4A, DENND4B, DENND4C, DENND5A, DENND5B, DENND6A, DENND6B, DEPDC1, DEPDC1B, DEPDC5, DEPTOR, DERA, DESI1, DESI2, DFFA, DFFB, DGAT1, DGAT2, DGAT2L6, DGKA, DGKB, DGKD, DGKE, DGKG, DGKH, DGKI, DGKK, DGKQ, DGKZ, DGLUCY, DGUOK, DHCR24, DHCR7, DHDDS, DHDH, DHFR, DHFR2, DHH, DHODH, DHPS, DHRS1
36. DHRS11, DHRS12, DHRS13, DHRS2, DHRS3, DHRS4, DHRS4L1, DHRS4L2, DHRS7, DHRS7B, DHRS7C, DHRS9, DHRSX, DHTKD1, DHX15, DHX16, DHX29, DHX30, DHX32, DHX33, DHX34, DHX35, DHX36, DHX37, DHX38, DHX40, DHX57, DHX58, DHX8, DHX9, DICER1, DIMT1, DIO1, DIO2, DIO3, DIP2A, DIPK2A, DIRAS1, DIRAS2, DIRAS3, DIS3, DIS3L, DIS3L2, DKC1, DLAT, DLC1, DLD, DLG1, DLG2, DLST
37. DMC1, DMGDH, DMPK, DMWD, DNA2, DNAH1, DNAH10, DNAH11, DNAH12, DNAH14, DNAH17, DNAH2, DNAH3, DNAH5, DNAH6, DNAH7, DNAH8, DNAH9, DNAI2, DNAJA1, DNAJA3, DNAJC10, DNAJC27, DNAJC3, DNAJC6, DNAL4, DNASE1, DNASE1L1, DNASE1L2, DNASE1L3, DNASE2, DNASE2B, DNHD1, DNM1, DNM1L, DNM1P34, DNM2, DNM3, DNMBP, DNMT1, DNMT3A, DNMT3B, DNMT3L, DNPEP, DNPH1, DNTT, DOCK1, DOCK10, DOCK11, DOCK2
38. DOCK3, DOCK4, DOCK5, DOCK6, DOCK7, DOCK8, DOCK9, DOHH, DOK7, DOLK, DOLPP1, DOT1L, DPAGT1, DPEP1, DPEP2, DPEP3, DPH1, DPH2, DPH5, DPH6, DPH7, DPM1, DPM2, DPM3, DPP10, DPP3, DPP4, DPP6, DPP7, DPP8, DPP9, DPY19L1, DPY19L2, DPY19L2P1, DPY19L2P2, DPY19L3, DPY19L4, DPYD, DPYS, DPYSL2, DPYSL3, DPYSL4, DPYSL5, DQX1, DRD5, DRG1, DRG2, DROSHA, DSCC1, DSE
39. DSEL, DSTYK, DTD1, DTD2, DTL, DTWD1, DTWD2, DTX1, DTX2, DTX3, DTX3L, DTX4, DTYMK, DUOX1, DUOX2, DUS1L, DUS2, DUS3L, DUS4L, DUSP1, DUSP10, DUSP11, DUSP12, DUSP13A, DUSP13B, DUSP14, DUSP15, DUSP16, DUSP18, DUSP19, DUSP2, DUSP21, DUSP22, DUSP23, DUSP26, DUSP28, DUSP29, DUSP3, DUSP4, DUSP5, DUSP6, DUSP7, DUSP8, DUSP9, DUT, DXO, DYNAP, DYNC1H1, DYNC1I1, DYNC1I2
40. DYNC2H1, DYNLL1, DYNLRB1, DYNLRB2, DYRK1A, DYRK1B, DYRK2, DYRK3, DYRK4, DZIP3, E4F1, EARS2, EBAG9, EBP, EBPL, ECE1, ECE2, ECEL1, ECH1, ECHDC1, ECHDC2, ECHDC3, ECHS1, ECI1, ECI2, ECM1, ECSIT, ECT2, ECT2L, EDEM1, EDEM2, EDEM3, EDNRA, EDNRB, EED, EEF1A1, EEF1A1P5, EEF1A2, EEF1AKMT1, EEF1AKMT2, EEF1AKMT3, EEF1AKMT4, EEF1AKMT4-ECE2, EEF1B2, EEF1D, EEF2, EEF2K, EEF2KMT, EEFSEC, EEPD1
41. EFCAB11, EFEMP1, EFL1, EFNA3, EFNA4, EFNA5, EFNB2, EFNB3, EFTUD2, EGF, EGFR, EGLN1, EGLN2, EGLN3, EGR2, EHD2, EHHADH, EHMT1, EHMT2, EIF2AK1, EIF2AK2, EIF2AK3, EIF2AK4, EIF2B1, EIF2B2, EIF2B3, EIF2B4, EIF2B5, EIF2S3, EIF2S3B, EIF3F, EIF3H, EIF4A1, EIF4A2, EIF4A3, EIF4B, EIF4H, EIF5, EIF5B, ELAC1, ELAC2, ELANE, ELFN1, ELFN2, ELMO1, ELMOD1, ELMOD2, ELMOD3, ELOVL1, ELOVL2
42. ELOVL3, ELOVL4, ELOVL5, ELOVL6, ELOVL7, ELP3, ELP4, EME1, EME2, EMG1, EMP2, ENDOD1, ENDOG, ENDOU, ENDOV, ENGASE, ENO1, ENO2, ENO3, ENO4, ENOPH1, ENOSF1, ENOX1, ENOX2, ENPEP, ENPP1, ENPP2, ENPP3, ENPP4, ENPP5, ENPP6, ENPP7, ENSA, ENTPD1, ENTPD2, ENTPD3, ENTPD4, ENTPD5, ENTPD6, ENTPD7, ENTPD8, ENTREP1, EOGT, EP300, EP400, EPB42, EPGN, EPHA1, EPHA10, EPHA2
43. EPHA3, EPHA4, EPHA5, EPHA6, EPHA7, EPHA8, EPHB1, EPHB2, EPHB3, EPHB4, EPHB6, EPHX1, EPHX2, EPHX3, EPHX4, EPO, EPPIN, EPRS1, EPS8L1, EPS8L2, EPS8L3, EPX, ERAP1, ERAP2, ERAS, ERBB2, ERBB3, ERBB4, ERCC1, ERCC2, ERCC3, ERCC4, ERCC5, ERCC6, ERCC6L, ERCC6L2, EREG, ERI1, ERI2, ERI3, ERMP1, ERN1, ERN2, ERO1A, ERO1B, ERP27, ERP29, ERP44, ERRFI1, ERVK-10
44. ERVK-11, ERVK-18, ERVK-19, ERVK-25, ERVK-6, ERVK-7, ERVK-8, ERVK-9, ESCO1, ESCO2, ESD, ESPL1, ESR1, ETAA1, ETF1, ETFA, ETFBKMT, ETFDH, ETFRF1, ETHE1, ETNK1, ETNK2, ETNPPL, EVI5, EVI5L, EXD1, EXD2, EXD3, EXO1, EXO5, EXOG, EXOSC1, EXOSC10, EXOSC2, EXOSC3, EXOSC4, EXOSC5, EXOSC6, EXOSC7, EXOSC8, EXOSC9, EXT1, EXT2, EXTL1, EXTL2, EXTL3, EYA1, EYA2, EYA3, EYA4
45. EZH1, EZH2, EZHIP, F10, F11, F12, F13A1, F2, F2RL1, F2RL2, F3, F7, F8, F9, FA2H, FAAH, FAAH2, FADS1, FADS2, FADS2B, FADS3, FADS6, FAF1, FAF2, FAH, FAHD1, FAHD2A, FAHD2B, FAM111A, FAM111B, FAM13A, FAM13B, FAM20A, FAM20B, FAM20C, FAM47E, FAM83B, FAM86B1, FAM86B2, FAM86C1P, FAM86C2P, FAM98A, FAM98B, FAN1, FANCL, FANCM, FAP, FAR1, FAR2, FARP1
46. FARP2, FARS2, FARSA, FARSB, FASN, FASTK, FAXDC2, FBH1, FBL, FBLL1, FBLN1, FBP1, FBP2, FBXL14, FBXL19, FBXL21P, FBXL22, FBXL3, FBXL5, FBXL6, FBXO10, FBXO11, FBXO17, FBXO2, FBXO21, FBXO22, FBXO24, FBXO25, FBXO27, FBXO3, FBXO30, FBXO4, FBXO40, FBXO44, FBXO5, FBXO6, FBXO7, FBXO8, FBXO9, FBXW2, FBXW7, FCSK, FDFT1, FDPS, FDXACB1, FDXR, FECH, FEM1A, FEM1B, FEN1
47. FER, FERMT2, FES, FETUB, FGD1, FGD2, FGD3, FGD4, FGD5, FGD6, FGF1, FGF16, FGF18, FGF2, FGF23, FGFR1, FGFR2, FGFR3, FGFR4, FGFRL1, FGGY, FGR, FH, FHIT, FICD, FIG4, FIGN, FIGNL1, FIGNL2, FIRRM, FITM1, FITM2, FKBP10, FKBP11, FKBP14, FKBP15, FKBP1A, FKBP1B, FKBP1C, FKBP2, FKBP3, FKBP4, FKBP5, FKBP6, FKBP7, FKBP8, FKBP9, FKBP9P1, FKRP, FKTN
48. FLAD1, FLCN, FLT1, FLT3, FLT4, FMO1, FMO2, FMO3, FMO4, FMO5, FMO6P, FMR1, FN1, FN3K, FN3KRP, FNIP1, FNTA, FNTB, FOLH1, FOLH1B, FOXL2, FOXRED1, FOXRED2, FPGS, FPGT, FRA10AC1, FRK, FRMD7, FRRS1, FRS2, FRY, FTCD, FTCDNL1, FTH1, FTH1P19, FTMT, FTO, FTSJ1, FTSJ3, FUCA1, FUCA2, FUOM, FURIN, FUT1, FUT10, FUT11, FUT2, FUT3, FUT4, FUT5
49. FUT6, FUT7, FUT8, FUT9, FXN, FXR1, FYN, FZR1, G2E3, G3BP1, G6PC1, G6PC2, G6PC3, G6PD, GAA, GABBR2, GAD1, GAD2, GADD45A, GADL1, GAK, GAL3ST1, GAL3ST2, GAL3ST3, GAL3ST4, GALC, GALE, GALK1, GALK2, GALM, GALNS, GALNT1, GALNT10, GALNT11, GALNT12, GALNT13, GALNT14, GALNT15, GALNT16, GALNT17, GALNT18, GALNT2, GALNT3, GALNT4, GALNT5, GALNT6, GALNT7, GALNT8, GALNT9, GALNTL5
50. GALNTL6, GALR1, GALT, GAMT, GANAB, GANC, GAPDH, GAPDHS, GAPVD1, GARNL3, GARS1, GART, GAS6, GATB, GATC, GATD1, GATM, GBA1, GBA2, GBA3, GBE1, GBF1, GBGT1, GBP1, GBP2, GBP3, GBP4, GBP5, GBP6, GBP7, GCAT, GCDH, GCGR, GCH1, GCHFR, GCK, GCKR, GCLC, GCLM, GCN1, GCNT1, GCNT2, GCNT3, GCNT4, GCNT7, GCSH, GDA, GDE1, GDF10, GDF2
51. GDI1, GDI2, GDPD1, GDPD2, GDPD3, GDPD4, GDPD5, GDPGP1, GEM, GEN1, GET3, GFER, GFM1, GFM2, GFOD2, GFPT1, GFPT2, GFUS, GGACT, GGCT, GGCX, GGH, GGPS1, GGT1, GGT2P, GGT3P, GGT5, GGT6, GGT7, GGTLC1, GGTLC2, GGTLC3, GHDC, GHR, GHRL, GID4, GIMAP1, GIMAP2, GIMAP4, GIMAP5, GIMAP6, GIMAP7, GIMAP8, GIMD1, GIPR, GIT1, GIT2, GK, GK2, GK3
52. GK5, GLA, GLB1, GLB1L, GLB1L2, GLB1L3, GLCE, GLDC, GLMN, GLO1, GLP1R, GLRX, GLRX2, GLS, GLS2, GLT1D1, GLT6D1, GLT8D1, GLT8D2, GLUD1, GLUD2, GLUL, GLYAT, GLYATL1, GLYATL1B, GLYATL2, GLYATL3, GLYCTK, GM2A, GMDS, GMFB, GMFG, GMIP, GMPPA, GMPPB, GMPR, GMPR2, GMPS, GNA11, GNA12, GNA13, GNA14, GNA15, GNAI1, GNAI2, GNAI3, GNAL, GNAO1, GNAQ, GNAS
53. GNAT1, GNAT2, GNAT3, GNAZ, GNB1, GNB2, GNB3, GNB5, GNE, GNG10, GNG11, GNG3, GNG5, GNG8, GNGT1, GNGT2, GNL1, GNL2, GNMT, GNPAT, GNPDA1, GNPDA2, GNPNAT1, GNPTAB, GNS, GOT1, GOT1L1, GOT2, GPAA1, GPAM, GPAT2, GPAT3, GPAT4, GPC3, GPCPD1, GPD1, GPD1L, GPD2, GPHN, GPI, GPIHBP1, GPLD1, GPN1, GPN2, GPN3, GPR137B, GPR158, GPRC5A, GPRC5B, GPRC5C
54. GPRC5D, GPS1, GPS2, GPSM1, GPSM2, GPSM3, GPT, GPT2, GPX1, GPX2, GPX3, GPX4, GPX5, GPX6, GPX7, GPX8, GRB2, GREM1, GRHPR, GRIPAP1, GRK1, GRK2, GRK3, GRK4, GRK5, GRK6, GRK7, GRM2, GRM3, GRM5, GRM7, GRN, GRTP1, GSK3A, GSK3B, GSKIP, GSPT1, GSPT2, GSR, GSS, GSTA1, GSTA2, GSTA3, GSTA4, GSTA5, GSTK1, GSTM1, GSTM2, GSTM3, GSTM4
55. GSTM5, GSTO1, GSTO2, GSTP1, GSTT1, GSTT2, GSTT2B, GSTT4, GSTZ1, GTDC1, GTF2B, GTF2F1, GTF2H1, GTF3C4, GTPBP1, GTPBP10, GTPBP2, GTPBP3, GTPBP4, GUCA1A, GUCA1B, GUCA1C, GUCA2A, GUCA2B, GUCY1A1, GUCY1A2, GUCY1B1, GUCY1B2, GUCY2C, GUCY2D, GUCY2F, GUF1, GUK1, GUSB, GUSBP11, GXYLT1, GXYLT2, GYG1, GYG2, GYS1, GYS2, GZMA, GZMB, GZMH, GZMK, GZMM, H6PD, HAAO, HABP2, HACD1
56. HACD2, HACD3, HACD4, HACE1, HACL1, HADH, HADHA, HADHB, HAGH, HAGHL, HAL, HAO1, HAO2, HARBI1, HARS1, HARS2, HAS1, HAS2, HAS3, HASPIN, HAT1, HBA2, HBB, HBEGF, HBS1L, HCCS, HCK, HDAC1, HDAC10, HDAC11, HDAC2, HDAC3, HDAC4, HDAC5, HDAC6, HDAC7, HDAC8, HDAC9, HDC, HDDC2, HDDC3, HDHD2, HEATR4, HECTD1, HECTD2, HECTD3, HECTD4, HECW1, HECW2, HEG1
57. HELB, HELLS, HELQ, HELZ, HELZ2, HEMK1, HEMK2, HENMT1, HEPH, HEPHL1, HERC1, HERC2, HERC2P3, HERC3, HERC4, HERC5, HERC6, HERV-K104, HERVK, HEXA, HEXB, HEXD, HEXIM1, HEXIM2, HFM1, HGD, HGF, HGFAC, HGS, HGSNAT, HHAT, HIBADH, HIBCH, HIF1AN, HINT1, HINT2, HINT3, HIPK1, HIPK2, HIPK3, HIPK4, HJV, HK1, HK2, HK3, HKDC1, HLA-DRB1, HLCS, HLTF, HM13
58. HMBS, HMCES, HMGA2, HMGB1, HMGCL, HMGCLL1, HMGCR, HMGCS1, HMGCS2, HMOX1, HMOX2, HMSD, HNMT, HNRNPU, HOGA1, HOPX, HP, HPD, HPDL, HPF1, HPGD, HPGDS, HPN, HPR, HPRT1, HPS1, HPS4, HPSE, HPSE2, HR, HRAS, HRG, HS2ST1, HS3ST1, HS3ST2, HS3ST3A1, HS3ST3B1, HS3ST4, HS3ST5, HS3ST6, HS6ST1, HS6ST2, HS6ST3, HSD11B1, HSD11B1L, HSD11B2, HSD17B1, HSD17B10, HSD17B11, HSD17B12
59. HSD17B13, HSD17B14, HSD17B2, HSD17B3, HSD17B4, HSD17B6, HSD17B7, HSD17B8, HSD3B1, HSD3B2, HSD3B7, HSDL1, HSDL2, HSP90AA1, HSP90AA2P, HSP90AA4P, HSP90AA5P, HSP90AB1, HSP90AB2P, HSP90AB3P, HSP90AB4P, HSP90B1, HSP90B2P, HSPA13, HSPA14, HSPA1A, HSPA1B, HSPA1L, HSPA2, HSPA5, HSPA6, HSPA7, HSPA8, HSPA9, HSPB1, HSPB2, HSPB8, HSPBAP1, HSPBP1, HSPD1, HTATIP2, HTD2, HTR2A, HTR2B, HTRA1, HTRA2, HTRA3, HTRA4, HTT, HUNK
60. HUWE1, HYAL1, HYAL2, HYAL3, HYAL4, HYI, HYKK, IAH1, IARS1, IARS2, IBTK, ICMT, IDE, IDH1, IDH2, IDH3A, IDH3B, IDH3G, IDI1, IDI2, IDNK, IDO1, IDO2, IDS, IDUA, IFI30, IFIH1, IFIT1, IFNB1, IFNG, IFT22, IFT27, IGBP1, IGF1, IGF1R, IGF2, IGF2R, IGFBP2, IGFBP3, IGHMBP2, IHH, IKBKB, IKBKE, IL18R1, IL18RAP, IL1B, IL1R1, IL1RAP, IL1RAPL1, IL1RAPL2
61. IL1RL1, IL1RL2, IL2, IL4I1, IL6ST, ILK, ILKAP, ILVBL, IMMP1L, IMMP2L, IMPA1, IMPA2, IMPDH1, IMPDH2, INCA1, ING2, ING3, ING4, INKA1, INKA2, INMT, INO80, INPP1, INPP4A, INPP4B, INPP5A, INPP5B, INPP5D, INPP5E, INPP5F, INPP5J, INPP5K, INPPL1, INS, INSR, INSRR, INTS11, IP6K1, IP6K2, IP6K3, IPCEF1, IPMK, IPO5, IPO7, IPPK, IQCA1, IQCA1L, IQGAP1, IQGAP2, IQGAP3
62. IQSEC1, IQSEC2, IQSEC3, IRAK1, IRAK2, IRAK3, IRAK4, IREB2, IRF2BP1, IRF2BPL, IRGC, IRGM, IRGQ, IRS2, ISG20, ISG20L2, ISYNA1, ITCH, ITGA1, ITGA6, ITGB1, ITGB1BP1, ITGB3, ITIH1, ITIH2, ITIH3, ITIH4, ITIH5, ITIH6, ITK, ITPA, ITPK1, ITPKA, ITPKB, ITPKC, ITPRIP, ITSN1, ITSN2, IVD, IYD, JADE1, JADE2, JAK1, JAK2, JAK3, JARID2, JMJD1C, JMJD4, JMJD6, JMJD7
63. JMJD8, JOSD1, JOSD2, JTB, JUN, KALRN, KARS1, KAT14, KAT2A, KAT2B, KAT5, KAT6A, KAT6B, KAT7, KAT8, KATNA1, KATNAL1, KATNAL2, KCMF1, KCNAB1, KCNAB2, KCNAB3, KCTD10, KCTD11, KCTD13, KDM1A, KDM1B, KDM2A, KDM2B, KDM3A, KDM3B, KDM4A, KDM4B, KDM4C, KDM4D, KDM4E, KDM4F, KDM5A, KDM5B, KDM5C, KDM5D, KDM6A, KDM6B, KDM7A, KDM8, KDR, KDSR, KEL, KHK, KHNYN
64. KIAA1191, KIAA1586, KIAA1755, KIDINS220, KIF11, KIF12, KIF13A, KIF13B, KIF14, KIF15, KIF16B, KIF17, KIF18A, KIF18B, KIF19, KIF1A, KIF1B, KIF1C, KIF20A, KIF20B, KIF21A, KIF21B, KIF22, KIF23, KIF24, KIF25, KIF26A, KIF26B, KIF27, KIF28P, KIF2A, KIF2B, KIF2C, KIF3A, KIF3B, KIF3C, KIF4A, KIF4B, KIF5A, KIF5B, KIF5C, KIF6, KIF7, KIF9, KIFC1, KIFC2, KIFC3, KIT, KL, KLB
65. KLF4, KLHL13, KLHL20, KLHL21, KLHL42, KLHL9, KLK1, KLK10, KLK11, KLK12, KLK13, KLK14, KLK15, KLK2, KLK3, KLK4, KLK5, KLK6, KLK7, KLK8, KLK9, KLKB1, KLRK1, KMO, KMT2A, KMT2B, KMT2C, KMT2D, KMT2E, KMT5A, KMT5B, KMT5C, KNDC1, KNG1, KRAS, KRIT1, KRTCAP2, KSR1, KSR2, KY, KYAT1, KYAT3, KYNU, L2HGDH, L3HYPDH, LACC1, LACTB, LACTB2, LALBA, LAMTOR1
66. LAMTOR2, LAMTOR3, LAMTOR4, LAMTOR5, LANCL1, LAP3, LARGE1, LARGE2, LARS1, LARS2, LAS1L, LAT, LATS1, LATS2, LBR, LCAT, LCK, LCLAT1, LCMT1, LCMT2, LCN1, LCP2, LCT, LCTL, LDAH, LDB1, LDB2, LDHA, LDHAL6A, LDHAL6B, LDHB, LDHC, LDHD, LEP, LFNG, LGALS13, LGALS3, LGMN, LGSN, LHPP, LIAS, LIG1, LIG3, LIG4, LILRA5, LILRB4, LIMK1, LIMK2, LIMS1, LIPA
67. LIPC, LIPE, LIPF, LIPG, LIPH, LIPI, LIPJ, LIPK, LIPM, LIPN, LIPT1, LIPT2, LLGL1, LLGL2, LMLN, LMO4, LMO7, LMTK2, LMTK3, LNPEP, LNX1, LNX2, LONP1, LONP2, LONRF2, LOX, LOXL1, LOXL2, LOXL3, LOXL4, LPA, LPCAT1, LPCAT2, LPCAT3, LPCAT4, LPGAT1, LPIN1, LPIN2, LPIN3, LPL, LPO, LRAT, LRCH1, LRCOL1, LRGUK, LRP6, LRRC47, LRRK1, LRRK2, LRSAM1
68. LSG1, LSS, LTA4H, LTB4R2, LTBP1, LTBP4, LTC4S, LTF, LTK, LTN1, LVRN, LXN, LYG1, LYG2, LYN, LYPLA1, LYPLA2, LYPLAL1, LYZ, LYZL1, LYZL2, LYZL4, LYZL6, MAB21L1, MACROD1, MACROD2, MACROH2A1, MAD2L1, MAD2L2, MADD, MAEA, MAGEA2B, MAGEC2, MAGEL2, MAGI3, MAK, MAL, MALT1, MAN1A1, MAN1A2, MAN1B1, MAN1C1, MAN2A1, MAN2A2, MAN2B1, MAN2B2, MAN2C1, MANBA, MANEA, MANEAL
69. MANSC4, MAOA, MAOB, MAP1S, MAP2K1, MAP2K2, MAP2K3, MAP2K4, MAP2K5, MAP2K6, MAP2K7, MAP3K1, MAP3K10, MAP3K11, MAP3K12, MAP3K13, MAP3K14, MAP3K15, MAP3K19, MAP3K2, MAP3K20, MAP3K21, MAP3K3, MAP3K4, MAP3K5, MAP3K6, MAP3K7, MAP3K8, MAP3K9, MAP4K1, MAP4K2, MAP4K3, MAP4K4, MAP4K5, MAPDA, MAPK1, MAPK10, MAPK11, MAPK12, MAPK13, MAPK14, MAPK15, MAPK3, MAPK4, MAPK6, MAPK7, MAPK8, MAPK8IP1, MAPK9, MAPKAPK2
70. MAPKAPK3, MAPKAPK5, MAPRE3, MARCHF1, MARCHF10, MARCHF11, MARCHF2, MARCHF3, MARCHF4, MARCHF5, MARCHF6, MARCHF6-DT, MARCHF7, MARCHF8, MARCHF9, MARF1, MARK1, MARK2, MARK3, MARK4, MARS1, MARS2, MASP1, MASP2, MAST1, MAST2, MAST3, MAST4, MASTL, MAT1A, MAT2A, MAT2B, MATCAP1, MATCAP2, MATK, MAU2, MB, MB21D2, MBD4, MBIP, MBLAC1, MBLAC2, MBOAT1, MBOAT2, MBOAT4, MBOAT7, MBP, MBTPS1, MBTPS2, MCAT
71. MCCC1, MCCC2, MCEE, MCF2, MCF2L, MCF2L2, MCM2, MCM3, MCM3AP, MCM4, MCM5, MCM6, MCM7, MCM8, MCM9, MDH1, MDH1B, MDH2, MDM2, MDM4, MDN1, MDP1, ME1, ME2, ME3, MEAF6, MECOM, MECR, MED1, MED10, MED11, MED12, MED17, MED20, MED21, MED27, MED30, MED31, MED6, MED7, MED8, MEFV, MEIOB, MELK, MEN1, MEP1A, MEP1B, MEPCE, MERTK, MEST

Category: enzyme (part 1 of 2)